Caption: Generalized overview of the triacylglycerol (TAG) biosynthesis in developing seeds of oleaginous plants producing TAG containing polyunsaturated fatty acids (PUFAs). The Kennedy pathway is shown in relation to some possible acyl-trafficking reactions along with phospholipid:diacylglycerol acyltransferase (PDAT) action. Possible specialized pools of 1, 2-diacyl-sn-glycerol (DAG), including DAG synthesized de novo in the Kennedy pathway and PC-modified DAG are not specifically depicted. Phosphatidylethanolamine can also serve as an acyl donor for the PDAT-catalysed reaction. Other abbreviations: CPT, CDP-choline:1,2-diacyl-sn-glycerol cholinephosphotransferase; FA, fatty acid; FAD, fatty acid desaturase; GPAT, acyl-CoA:sn-glycerol-3-phosphate acyltransferase; G3P, sn-glycerol-3-phosphate; LACS, long-chain acyl-CoA synthetase; LPA, lysophosphatidic acid; LPAAT, acyl-CoA:lysophosphatidic acid acyltansferase; LPC, lysophosphatidylcholine; LPCAT, acyl-CoA:lysophosphatidylcholine acyltransferase; NE, non-esterified; PA, phosphatidic acid; PAP, phosphatidic acid phosphatase; PC, phosphatidylcholine; PDCT, phosphatidylcholine:diacylglycerol; cholinephosphotransferase; Pi, inorganic phosphate; PL, phospholipid; PLA2, phospholipase A2; SDP1, sucrose-dependent 1. Adapted from Weselake et al. (2024)
Paper: Lipid regulation in Brassica napus: spatiotemporal studies to enhance our understanding. Pan Liao, et al. Front Plant Sci. 2026 Apr 29;17(NA). PMC13167431, F2
Pathway figure: Generalized overview of the triacylglycerol (TAG) biosynthesis in developing seeds of oleaginous plants producing TAG containing polyunsaturated fatty acids (PUFAs)
